regulation of target gene expression by AP-1 ( Toll-like receptor signaling pathway (through JNK cascade) )

Organism: Homo sapiens
Source: INOH (Pathway Commons 12) MI0013376

References, PMID: 14665666, 12620219

Steps in order:

1. Binding
Equation: target gene {form 3} + c-JUN_p {phosphorylated at 73, phosphorylated at 63} -> c-jun:target gene complex {form 1}
Location: nucleus
Where:
  target gene {form 3} = complex of TRE/AP-1 element (IGS_0000011) (DNA), coding region (IMR_0100839) (DNA)
  c-JUN_p: any of JUN
  c-jun:target gene complex {form 1} = complex of c-JUN_p {phosphorylated at 73, phosphorylated at 63}, target gene {form 3}
References, PMID: 14665666, 9069263
Follows, from another pathway: JNK cascade ( Toll-like receptor signaling pathway (through JNK cascade) )
Followed by: step 2

2. Transcription
Template: coding region (IMR_0100839) (DNA)
Product: transcript (IGS_0000037) (RNA)
Location: nucleus
References, PMID: 14665666, 12620219

Participating genes (4): IGS_0000011, IGS_0000037, IMR_0100839, JUN